Pathway: protoheme biosynthesis
Organism: Yersinia pseudotuberculosis serotype O:1b (strain IP 31758)

Class: Porphyrin-containing compound metabolism

Sub-pathway: protoheme from protoporphyrin-IX
Step 1 of 1: Ferrochelatase, gene hemH (YpsIP31758_3053), UniProt A7FL85, EC 4.98.1.1
  heme b + 2 H(+) = protoporphyrin IX + Fe(2+) [RHEA:22584]
  Location: Cytoplasm
  Evidence for the pathway: by sequence model
